Pathway figure: p38-signaling in white adipose tissue browning
Paper: Uncovering the Role of p38 Family Members in Adipose Tissue Physiology. Magdalena Leiva, et al. Front Endocrinol (Lausanne). 2020;11:572089. PMC7786386, F4
Automatic matches of the figure's words to Homo sapiens gene names (unchecked): GC, TAB1, ATF2, PPARGC1A, UCP1
Automatic matches of the figure's words to Mus musculus gene names (unchecked): ac, Gc, Tab1, Atf2, Ppargc1a, Ucp1

Caption: p38-signaling in white adipose tissue browning. WAT browning can be triggered by a variety of stimuli that converge on p38 signaling. In response to cold, hormones, drugs, or naturally occurring compounds, the SNS releases catecholamines to induce WAT browning by stimulating β3-adrenergic receptors. The ensuing PKA activation in turn activates p38. p38 phosphorylation and activation can alternatively be triggered by other molecules, such as cardiac NP acting via PKG, T3 hormone via an alternative pathway, or irisin released by skeletal muscle. Solid arrows represent the direct effects of molecular players involved in the indicated signaling pathways, while dotted arrows represent indirect effects, meaning that other unknown molecules might be involved. Active p38 phosphorylates the transcription factor ATF2, which translocates to the nucleus and upregulates the transcription of UCP1 and other key genes essential for transforming white adipocytes into beige adipocytes. AC, adenylate cyclase; AMPK, AMP-activated protein kinase; ATF2, activating transcription factor 2; cAMP, cyclic AMP; GC, guanylate cyclase; cGMP, cyclic GMP; CREB, cAMP response element-binding; MKK6, mitogen-activated protein kinase kinase 6; NP, natriuretic peptides; PGC1α/Ppargc1a, peroxisome proliferator-activated receptor gamma coactivator 1α; PKA, protein kinase A; PKG, protein kinase G; PPAR, peroxisome proliferator-activated receptor; RXR, retinoid X receptor; SNS, sympathetic nervous system; TAB1, TAK1 binding protein 1; TAK1, transforming growth factor beta-activated kinase 1; Ucp1, uncoupling protein 1. Yellow circled ‘P’ indicates phosphorylation.
